The Lipase Atg15 (Atg15) Family (TC 8.A.178)

Transporter Classification Database family. Class 8: Accessory Factors Involved in Transport; subclass 8.A: Auxiliary transport proteins. Superfamily: Lipase/Toxin Superfamily.

8.A.187. The Lipase Atg15 (Atg15) Family Autophagy (see TC families 9.A.15, 9.B.26 and 9.B.134) is a cellular degradation process widely conserved among eukaryotes. During autophagy, cytoplasmic materials fated for degradation are compartmentalized in double membrane-bound organelles called autophagosomes. After fusing with the vacuole, their inner membrane-bound structures are released into the vacuolar lumen to become autophagic bodies and eventually degraded by vacuolar hydrolases. Atg15 is a lipase that is essential for disintegration of autophagic body membranes and has a transmembrane domain at the N-terminus and a lipase domain at the C-terminus. Hirata et al. 2021 found that the N-terminal domain alone can travel to the vacuole via the multivesicular body pathway, and that targeting of the C-terminal lipase domain to the vacuole is required for degradation of autophagic bodies. Moreover, the C-terminal domain could disintegrate autophagic bodies when it was transported to the vacuole via the Pho8 pathway instead of the multivesicular body pathway. H435 is one of the residues composing the putative catalytic triad, and W466 is an important residue for degradation of autophagic bodies. Thus, the C-terminal lipase domain recognizes autophagic bodies to degrade them (Hirata et al. 2021).